Caption: FoxO functions in cell response to antitumor drugs. The main cellular pathways regulated by FoxOs and involved in drug response and resistance of conventional and target-specific antitumor drugs are reported. The drug and the corresponding cellular response pathway are shown in different colors.
Paper: Role of FoxO Proteins in Cellular Response to Antitumor Agents. Giovanni Luca Beretta, et al. Cancers (Basel). 2019 Jan;11(1):90. PMC6356788, F2
Pathway figure: FoxO functions in cell response to antitumor drugs
